# Cation efflux system protein cusA (cusA, b0575, UniProt P38054)

Organism: Escherichia coli K-12 MG1655
Location: Cell inner membrane; Multi-pass membrane protein (Potential)
General function: Involved in transporter activity
Specific function: Part of a cation efflux system that mediates resistance to copper and silver